Relations of Homo sapiens S100B in Comparative Toxicogenomics Database, through Pathway Commons
This database curates links between chemicals and genes. Its gene-to-gene pairs are inferred by rule, often only because both genes are linked to the same chemical, so the cited papers may not show a direct effect.

S100B catalyses a step that precedes the step catalysed by IL1B [PMID 16376947, 17103373].
S100B changes the state of ATP5PF [PMID 15949477, 16376947, 17103373]; BCL2 [PMID 16376947, 17103373, 17136320]; BID [PMID 16376947, 17103373, 19464277, 23660334]; CASP3 [PMID 16376947, 17103373, 19464277, 23660334, 26884717]; IL2 [PMID 16376947, 17103373, 22429591]; MAPK1; MAPK3; MMP2 [PMID 11929863, 16376947, 17103373, 17561096]; NFKBIA; PARP1 [PMID 16376947, 17103373, 24100277]; PRNP [PMID 16376947, 17103373, 19697239]; PTK2 [PMID 16124896, 16376947, 17103373, 17888894, 19464277, 22440610 and 3 more]; SMAD2; SMAD3; TP53 [PMID 16376947, 17103373, 17136320, 22886373].
S100B controls consumption of ethanol [PMID 16376947, 17103373].
S100B controls expression of AGER; BACE1; CCL2; CXCL10; CYBB; GCLM; HMOX1; IL1B; ITGB2; KEAP1; MAPK1; MAPK3; NCF1; NFE2L2; PECAM1; PTGS2; TGFB1; TNF.
S100B controls production of reactive oxygen species [PMID 16376947, 17103373].
S100B has its expression controlled by BDNF [PMID 33713149]; GDNF [PMID 33713149]; INS [PMID 28628672]; NOG [PMID 27188386]; TGFB3 [PMID 33713149].
S100B has its state changed by ABCB1 [PMID 30076900, 32946573]; ALAD [PMID 25728017, 30076900]; GCLC [PMID 19515364, 30076900]; GCLM [PMID 18560528, 21925580, 30076900]; GSS [PMID 21967774, 30076900]; GSTA1 [PMID 19515364, 30076900]; GSTM1 [PMID 19515364, 25728017, 30076900]; GSTP1 [PMID 18560528, 19515364, 21967774, 30076900]; GSTT1 [PMID 19515364, 21967774, 30076900]; MT1A [PMID 19515364, 22233731, 30076900]; MT1M [PMID 22233731, 30076900]; MT2A [PMID 22233731, 30076900]; MT4 [PMID 19515364, 30076900]; SELENOP [PMID 21967774, 30076900]; SLC11A2 [PMID 25772431, 30076900]; SLC22A8 [PMID 30076900, 32946573]; SLC3A2 [PMID 28786956, 30076900]; VDR [PMID 25728017, 30076900].
S100B is affected by (+)-catechin [PMID 17103373]; (R)-noradrenaline [PMID 9788975]; 1-chloro-2,4-dinitrobenzene [PMID 17374397]; 2,2,2-tetramine [PMID 23541064]; 2,3,7,8-tetrachlorodibenzodioxine [PMID 17101203, 21296121, 22808131, 26232522, 32109520, 33387578]; 2-palmitoylglycerol [PMID 37199045]; 3',5'-cyclic AMP [PMID 33713149]; 3,4-dihydroxybenzaldehyde [PMID 17597607]; 3-isobutyl-1-methyl-7H-xanthine [PMID 28628672]; 4-(ethoxymethylene)-2-phenyloxazol-5-one [PMID 17374397]; 9-cis-retinoic acid [PMID 36805303]; Arsenic Trioxide [PMID 20458559]; CGP 52608 [PMID 28238834]; L-ascorbic acid [PMID 33713149]; Mercury [PMID 30076900]; Tungsten carbide [PMID 18078969]; all-trans-retinoic acid [PMID 24451020, 33167477, 36805303]; benzo[a]pyrene [PMID 27901495]; bisphenol A [PMID 28628672]; bisphenol F [PMID 28628672]; calcitriol [PMID 26485663]; cobalt atom [PMID 18078969]; dexamethasone [PMID 28628672]; dibenziodolium [PMID 17327432]; dorsomorphin [PMID 27188386].
S100B is affected by entinostat [PMID 27188386]; hydroquinone [PMID 24451020]; indometacin [PMID 28628672]; monascin [PMID 23331247]; nickel sulfate [PMID 17374397]; panobinostat [PMID 26272509, 27188386]; paracetamol [PMID 26690555]; paraquat [PMID 16854511, 24521700, 25314302, 29454966, 30698896]; perfluorooctanoic acid [PMID 33569802]; phorbol 13-acetate 12-myristate [PMID 23541064]; quercetin [PMID 17103373]; silibinin [PMID 23331247]; sodium dodecyl sulfate [PMID 24451020]; trichostatin A [PMID 24935251, 26272509, 27188386]; valproic acid [PMID 17292431, 23179753, 24383497, 25979313, 26272509, 27188386 and 2 more]; vorinostat [PMID 27188386].
S100B is in a complex with RORA.